Pathway figure: Microbial regulation of ferroptosis
Paper: Crosstalk Between Microbiome and Ferroptosis in Diseases: From Mechanism to Therapy. Si‐Qi Ding, et al. Compr Physiol. 2025 Aug 22;15(4). PMC12373584, F3
Text mining of the figure suggests these Homo sapiens genes: NCOA4, BAS, SOD2, GPX4, SFXN1, ACSL4, NOX4, NOX1, LPCAT3, SLC7A1, ATF3

Caption: Microbial regulation of ferroptosis. (A) The microbiome inhibits FPN expression by inducing hepcidin or inhibiting HIF‐2α expression, and inducing intracellular iron overload. DCA promotes DMT1 expression via HIF‐2α, leading to increased labile iron levels. Microbial metabolites promote ferritin storage. Butyrate promotes HIF‐1α‐NCOA4‐mediated ferritinophagy, resulting in high Fe2+ levels entering the LIP and producing ROS, thereby inducing ferroptosis. F. nucleatum induces ferroptosis by increasing unstable iron levels in cells. (B) LPS induces NCOA4‐mediated ferritinophagy to activate SFXN1, and transfers excess Fe2+ to mitochondria, resulting in ferroptosis. F. nucleatum‐induced iron overload may cause mitochondrial dysfunction. Excess iron accumulation in the mitochondria leads to the ROS, LPO, and mitophagy‐mediated aggravation of intracellular labile iron, which further induces ferroptosis. Additionally, propionate promotes mitochondrial damage, fission, and mitophagy. CAT also inhibits mitophagy and oxidative stress by inhibiting HIF‐1α expression to ultimately inhibit ferroptosis. Bomidin and butyrate increase GPX4 expression by upregulating the KEAP1/NRF2 pathway, which reduces mitochondrial damage and subsequent LPO. Tumoral butyrate increases intracellular ROS levels and mitochondrial metabolic damage by decreasing SOD2 expression. (C) Propionate elevates PUFA‐PL levels by increasing ACSL4 expression, while CagA reduces ACSL4 levels. CagA promotes PUFA‐ePLs synthesis, causing ferroptosis sensitivity in cells. P. aeruginosa promotes lipid oxidation by enhancing ALOX expression to induce ferroptosis. LPS‐induced NOX2 activation increases oxidative stress. Nevertheless, CagA or glutamine reduces NOX4 or NOX1 expression, respectively, both of which decrease ROS production and inhibit ferroptosis. AIEC colonization may decrease GPX4 expression, thus aggravating LPO and ferroptosis. F. nucleatum inhibits ferroptosis by elevating GPX4. Butyrate depletes intracellular GPX4 by inhibiting the ATF3/SLC7A11 axis to promote lipid peroxidation and ferroptosis. IDA increases FSP1‐CoQH2 levels and contributes to ferroptosis resistance. ACSL4, acyl‐CoA synthetase long‐chain family member 4; AIEC, adherent‐invasive E. coli; ALOX, lipoxygenase; ATF3, transcription factor 3; CagA, cytotoxin‐associated gene A; CAT, Capsiate; CoQH2, ubiquinol; DCA, deoxycholic acid; DMT1, divalent metal transporter 1; FPN, ferroportin; FSP1, ferroptosis suppressor protein 1; GPX4, glutathione peroxidase 4; HIF‐1α, hypoxia‐inducible factor‐1α; HIF‐2α, hypoxia‐inducible factor‐2α; IDA, trans‐3‐indoleacrylic acid; KEAP1, Kelch‐associated protein 1; LIP, labile iron pool; LPO, lipid peroxidation; LPS, lipopolysaccharide; NCOA4, nuclear receptor co‐activator 4; NOX1/2/4, NADPH oxidases 1/2/4; NRF2, nuclear factor erythroid 2‐related factor 2; P. aeruginosa, Pseudomonas aeruginosa; PUFA‐ePLs, polyunsaturated ether phospholipids; PUFA‐PL, polyunsaturated fatty acid‐phospholipid; SFXN1, siderofexin; SOD2, superoxide dismutase 2
